Ortholog: uncharacterized protein
KEGG ortholog K09938

Functional classification:
KEGG Orthology (KO) > Not Included in Pathway or Brite > Poorly characterized > Function unknown

Genes in model organisms:
Pseudomonas aeruginosa PAO1: PA0946

Cross-references:
COG: COG3249
